ossification and fin development enabled by megf6a and megf6b (D.rerio)
Organism: Danio rerio
Type: Gene Ontology causal activity model
Gene products: megf6a, megf6b

Activities:
1. activity of megf6a [PMID 33026655]
   is causally upstream of or within ossification involved in bone maturation [PMID 33026655]
2. activity of megf6b [PMID 33026655]
   is causally upstream of or within ossification involved in bone maturation [PMID 33026655]
3. activity of megf6a [PMID 33026655]
   is causally upstream of or within caudal fin morphogenesis [PMID 33026655]
4. activity of megf6b [PMID 33026655]
   is causally upstream of or within caudal fin morphogenesis [PMID 33026655]